R-loop modulated epigenetic regulation in T helper cells mechanistically associates coronary artery disease and non-small cell lung cancer
PMC8348198

Text mining of the figure suggests these Homo sapiens genes: MAPK1, BCL2, MAPK3, IGF1R, PIK3CA, MAP2K2, GRB2, BAK1, RPLP0, BRAF, PDPK1, KRAS, EGF, BMP2, SOS1, AKT1, RASSF1, TP53, CCL26, VEGFA, IL33, GAPDH, EGFR, MIF, IL27, IL17F, CXCL5, TGFA, IL10RA, CXCL12, CCR5, CCL20, CCR3, IL15, NAMPT, B2M, CCL11, IL1R1, CCL7, IL17A, CX3CR1, CCL1, CCR8, OSM, CXCL2, CD40LG, CCR4, CCR2, CXCL1, CSF2, CSF1, CXCR2, CCL13, IL21, IL13, CCL23, CXCL3, IL5RA, TNFSF13B, IL10RB, TNFSF4, IL5, TNF, CXCL10, CXCL8, CCL2, CCL24, CSF3, IL1B, CCL3, TNFSF10, IL1RN, IL1A, CCL15, IL16, CS, CCL5, CCL8, IL17C, CCL16
